Text mining of the figure suggests these Homo sapiens genes: CGAS, TBK1, IRF3

Caption: Signaling mechanism of the canonical cGAS-STING pathway and its downstream effects in diseases. Exogenous DNA from virus, bacteria, dying cell and tumor cell, and endogenous mtDNA induced by radiation bind to cGAS, catalyzing the production of cGAMP. cGAMP activates STING, leading to its conformational change and trafficking from ER to Golgi. In the process, STING undergoes oligomerization and palmitoylation, which is essential for the recruitment of TBK1. TBK1 then phosphorylates STING for IRF3 activation. IRF3 then transfer to the nucleus and triggers type I IFN expression. STING activation also induces NF-κB signaling, leading to the production of pro-inflammatory cytokins such as TNF-α and IL- 6
Paper: Unveiling the crossroads of STING signaling pathway and metabolic reprogramming: the multifaceted role of the STING in the TME and new prospects in cancer therapies. Siwei Wang, et al. Cell Commun Signal. 2025;23(NA). PMC11977922, F1
Pathway figure: Signaling mechanism of the canonical cGAS-STING pathway and its downstream effects in diseases
